bensulide
Rattus norvegicus, Comparative Toxicogenomics Database, MeSH C001847

Bensulide metabolite results in decreased activity of protein:
- Ache (PMID 33720374)
